Afzelechin
KEGG compound C09320
Also called: 3,5,7,4'-Tetrahydroxyflavan

Properties
* Formula: C15H14O5
* Exact mass: 274.0841
* Mol weight: 274.27

Reactions
* cis-3,4-Leucopelargonidin + NADPH + H+ <=> Afzelechin + NADP+ + H2O (R06615, EC 1.17.1.3)

Pathways
* Flavonoid biosynthesis (map00941)
* Biosynthesis of secondary metabolites (map01110)

Classification
* Lipids > PK  Polyketides > PK12 Flavonoids > PK1202 Flavans, Flavanols and Leucoanthocyanidins
* Phytochemical compounds > Flavonoids > Flavonoids > Flavan 3-ols

Cross-references
* CAS: 2545-00-8
* PubChem: 11511
* ChEBI: 2507
* LIPIDMAPS: LMPK12020035
* KNApSAcK: C00000937
* J-GLOBAL: J14.392H
